Relations of Homo sapiens NUDT14 in HumanCyc, through Pathway Commons
The pairs below are inferred automatically from reactions and complexes. Any citations are for those, not for the pair itself.

NUDT14 catalyses a step that precedes the step catalysed by CMPK1 [PMID 11912132]; CMPK2; UCKL1.
NUDT14 controls consumption of UDP-sugar.
NUDT14 controls production of alpha-D-hexose 1-phosphate(2-); uridine 5'-monophosphate(2-) [PMID 12429023].